FADS1 promotes the progression of laryngeal squamous cell carcinoma through activating AKT/mTOR signaling
FADS1 promotes the progression of laryngeal squamous cell carcinoma through activating AKT/mTOR signaling. Rui Zhao, et al. Cell Death Dis. 2020 Apr;11(4):272. PMC7181692, F8

FADS1 promotes the cell proliferation and metastasis of LSCC by increasing the phosphorylation of AKT, mTOR and S6K1.
